Relations of Homo sapiens DAO in Recon X, through Pathway Commons
Pathway Commons derived these pairs by rule from the database's reactions. Any PMIDs belong to those reactions, and may not test the pair.

DAO catalyses a step that precedes the step catalysed by AGXT [PMID 1703535, 2363689, 3416563, 9153402, 9783918, 10960483 and 4 more]; CAT [PMID 1999334, 8103425, 8769411, 9153402, 10656833, 10666617 and 8 more]; ITPA [PMID 7449128, 9153402, 9927705, 12042361, 17045662]; SLC16A7 [PMID 9153402, 9786900, 12705896, 12739169].
DAO controls consumption of D-alanine [PMID 9153402]; D-argininium(1+) [PMID 8103425, 9153402]; D-ornithinium(1+) [PMID 8103425, 9153402]; D-proline [PMID 16141519].
DAO controls production of 1-pyrroline-2-carboxylate [PMID 16141519]; 5-amino-2-oxopentanoic acid [PMID 8103425, 9153402]; 5-guanidino-2-oxopentanoic acid [PMID 8103425, 9153402]; ammonium [PMID 8103425, 9153402, 16616139, 17088322]; hydrogen peroxide [PMID 8103425, 9153402, 16141519, 16616139, 17088322]; pyruvate [PMID 9153402].